Pathway figure: Adaptive Mechanisms Make Lupin a Choice Crop for Acidic Soils Affected by Aluminum Toxicity
Paper: Adaptive Mechanisms Make Lupin a Choice Crop for Acidic Soils Affected by Aluminum Toxicity. Miguel A. Quiñones, et al. Front Plant Sci. 2021;12:810692. PMC8766672, F2
Candidate Homo sapiens genes, from OCR of the figure and alias matching: HLA-DRB1, CS, PEPC, ART1

Caption: Simplified metabolic pathways in a white lupin cluster root cell in response to Al stress. Aluminum present in the rhizosphere enters the cells primarily through aquaporins and NRAMP transporters. Through the action of Ca2+signaling pathways, transcription factors and miRNAs, Al induces replication of DNA that leads to activation of the TCA cycle, the glycolysis pathway and the glyoxylate cycle. This leads to the accumulation of organic acids and phenolic compounds. Activation of specific transport systems (MATE, ALMT, ABC-transporters) leads to the exudation of these compounds into the rhizosphere. OAs and phenolic compounds chelate Al cations outside and inside the cells. Intracellular complexes are accumulated in the vacuole. Extrusion of H+ and K+ contribute to the maintenance of the membrane potential. Ethylene production increases, while auxin and cytokinin levels increase or decrease depending on the developmental stage and the different root zones. Abbreviations: 2-OG, 2-oxoglutarate; AACT, aluminum-activated citrate transporter; ABC, ATP-binding cassette; ACON, aconitase; AMLT, aluminum-activated malate transporter; ACL, ATP citrate lyase; ART1, Al Resistance Transcription Factor 1; Ac-CoA, Acetyl CoA; Asn, asparagine; Asp, aspartic acid; CS, citrate synthase; DTX, detoxification transporter; Gln, glutamine; Glu, glutamic acid; ICL, isocitrate lyase; LDH, lactate dehydrogenase; MAPK, mitogen-activated phosphate kinase; MATE, multidrug and toxic compound extrusion; MDH, malate dehydrogenase; ME, malic enzyme; MS, malate synthase; NRAMP, natural resistance associated macrophage protein; OAA, oxaloacetate; PDH, pyruvate dehydrogenase; PEP, phosphoenolpyruvate; PEPC, PEP carboxylase; Phe, phenolic compounds; PK, PEP kinase; SS, sucrose synthase; STOP1, Transcription factor sensitive to protein rhizotoxicity 1; TFs, transcription factors.
